Dikicioglu2018 - Genome-scale metabolic model of Saccharomyces cerevisiae including comprehensive iron metabolism network (BioModels MODEL1709260000): Tropane, piperidine and pyridine alkaloid biosynthesis
Organism: Saccharomyces cerevisiae S288C
2 reactions and 2 genes.
The model assigns no subsystems; reactions are grouped by the KEGG pathway of their KEGG reaction, so a group may be only a fragment of its pathway.

1. phenylalanine transaminase (r_0851)
   2-oxoglutarate + L-phenylalanine <=> keto-phenylpyruvate + L-glutamate  (cytoplasm)
   Genes: ARO8
   Evidence: PMID 9491082, 9491083

2. phenylalanine transaminase (r_2117)
   pyruvate + L-phenylalanine <=> keto-phenylpyruvate + L-alanine  (cytoplasm)
   Genes: ARO9
   Evidence: PMID 9491082, 9491083